Caption: RAS pathway in functional assessment of microRNA (miRNA)-messenger RNA (mRNA) interaction. Highlighted red-colored and yellow-colored boxes indicate differentially expressed miRNA and mRNA signaling in the present study, respectively. This image was obtained by Kyoto Encyclopedia of Genes and Genomes with copyright permission (Kanehisa []). RAS, rat sarcoma virus; IKK, inhibitor of nuclear factor-κB (IκB) kinase; NF-κB, nuclear factor kappa-light-chain-enhancer of activated B cells; PI3K, phosphoinositide 3-kinase; PIP3, phosphoinositide 3-kinase; AKT, protein kinase B; BAD, BCL2 associated agonist of cell death; BCL-X, B-cell lymphoma-extra large; AFX, FOXO4; FasL, Fas ligand; AF6, ALL1-fused gene from chromosome 6 protein; Raf-1, rapidly accelerated fibrosarcoma-1; MAPK, mitogen-activated protein kinase; MEK, mitogen-activated protein kinase kinase; ERK, extracellular-signal-regulated kinase; KSR, kinase suppressor of Ras; PLA, poly-lactic acid; ELK, ETS transcription factor; ETS, electron transport chain; Repac, another Epac subfamily member called.
Paper: Circulating microRNAs as biomarkers in bile-derived exosomes of cholangiocarcinoma. Jin-Yi Han, et al. Ann Surg Treat Res. 2021 Sep;101(3):140-150. PMC8424434, F3
Pathway figure: Circulating microRNAs as biomarkers in bile-derived exosomes of cholangiocarcinoma
